Organism: Helicobacter pylori (strain HPAG1)

Sub-pathway: dUMP from dCTP (dUTP route)
Step 2 of 2: Deoxyuridine 5'-triphosphate nucleotidohydrolase, gene dut (HPAG1_0848), UniProt Q1CT07, EC 3.6.1.23
  dUTP + H2O = dUMP + diphosphate + H(+) [RHEA:10248]
  Cofactors: Mg(2+)
  Evidence for the pathway: by sequence model

Pathway: dUMP biosynthesis (pyrimidine metabolism) in Helicobacter pylori (strain HPAG1).
